Reaction: Hg(2+) (MNXM1562) + Alkanes (MNXM491185) = an alkylmercury (MNXM739412)
Not balanced or not checked.
Compounds:
- Hg(2+) (MNXM1562; chebi:16793), Hg, charge 2, SMILES [Hg+2]
- Alkanes (MNXM491185; seedM:cpd22334), CH3*, charge 0, SMILES [*]C([H])([H])[H]
- an alkylmercury (MNXM739412; chebi:83725), CH2Hg*, charge 1, SMILES [*]C[Hg+]

The same reaction in each source database:
- ModelSEED: H+ + RHg = Hg2+ + Alkanes

Names: alkylmercury mercuric-lyase; ALKYLMERCURY-LYASE-RXN.c; alkylmercury lyase; alkylmercury mercuric-lyase (alkane-forming); organomercurial lyase; organomercury lyase
EC numbers: 4.99.1.2 (alkylmercury lyase)
Source identifiers: ModelSEED rxn19139
MetaNetX MNXR175297
